HOR7 (SGD:S000004864)
GO-CAM causal activity model. Organism: Saccharomyces cerevisiae S288C.

Annotated activities:
- HOR7 acts in plasma membrane organization [mutant phenotype: PMID 15208314]
- HOR7 has no recorded molecular function [no data found: GO_REF:0000015]
Other statements:
- HOR7 (located in cell periphery) [high throughput direct assay: PMID 26928762]
- HOR7 (located in endoplasmic reticulum) [high throughput direct assay: PMID 14562095]
- HOR7 (located in fungal-type vacuole) [high throughput direct assay: PMID 26928762]
- HOR7 (located in plasma membrane) [direct assay: PMID 15208314]